ZNF1 (SGD:S000001842)
GO-CAM causal activity model. Organism: Saccharomyces cerevisiae S288C.

Annotated activities:
- ZNF1 has DNA-binding transcription activator activity, RNA polymerase II-specific [PMID 25673751]
- ZNF1 has RNA polymerase II transcription regulatory region sequence-specific DNA binding [PMID 25673751]
- ZNF1 acts in positive regulation of transcription by RNA polymerase II (part of cellular response to ethanol) [PMID 25673751]
- ZNF1 has zinc ion binding [PMID 30358795]
Other statements:
- ZNF1 (located in nucleus) [PMID 25673751]